Organism: Homo sapiens
Source: miRTarBase
Content: experimentally tested microRNA to target interactions; genes are those of the organism named

Weak evidence from HITS-CLIP, PMID 19536157 (4):
RYBP, SDAD1, SETD7, ZBTB37

Weak evidence from HITS-CLIP, PMID 23313552 (5):
AQP3, ITGB8, MKI67, PCGF5, SLC43A3

Weak evidence from HITS-CLIP, PMID 23706177 (1):
MTHFD1

Weak evidence from HITS-CLIP, PMID 23824327 (7):
- CLDN16 (claudin 16)
- CTCFL (CCCTC-binding factor like)
- EBNA1BP2 (EBNA1 binding protein 2)
- KDM5A (lysine demethylase 5A)
- LYRM2 (LYR motif containing 2)
- PLEKHG7 (pleckstrin homology and RhoGEF domain containing G7)
- PRKG2 (protein kinase cGMP-dependent 2)

Weak evidence from HITS-CLIP, PMID 24906430 (1):
- SMIM15 (small integral membrane protein 15)

Weak evidence from HITS-CLIP, PMID 27418678 (3):
ZNF395, AKAP11, MYO18A

Weak evidence from PAR-CLIP, PMID 20371350 (31):
- BACH1 (BTB domain and CNC homolog 1)
- BBS10 (Bardet-Biedl syndrome 10)
- BMI1 (BMI1 proto-oncogene, polycomb ring finger)
- CBX3 (chromobox 3)
- CCDC80 (coiled-coil domain containing 80)
- CLDN12 (claudin 12)
- COMMD3-BMI1 (COMMD3-BMI1 readthrough)
- FOXK1 (forkhead box K1)
- GRPEL2 (GrpE like 2, mitochondrial)
- HSP90AA1 (heat shock protein 90 alpha family class A member 1)
- KHSRP (KH-type splicing regulatory protein)
- KIAA1586 (KIAA1586)
- KIF3A (kinesin family member 3A)
- LEPROT (leptin receptor overlapping transcript)
- MAP2K1 (mitogen-activated protein kinase kinase 1)
- MPZL1 (myelin protein zero like 1)
- MSANTD4 (Myb/SANT DNA binding domain containing 4 with coiled-coils)
- NHS (NHS actin remodeling regulator)
- PLAGL2 (PLAG1 like zinc finger 2)
- PRRC1 (proline rich coiled-coil 1)
- RAB8B (RAB8B, member RAS oncogene family)
- RCC2 (regulator of chromosome condensation 2)
- SLC67A2 (solute carrier family 67 member 2)
- TBC1D13 (TBC1 domain family member 13)
- THRAP3 (thyroid hormone receptor associated protein 3)
- TNIP2 (TNFAIP3 interacting protein 2)
- VDAC2 (voltage dependent anion channel 2)
- YAP1 (Yes1 associated transcriptional regulator)
- ZBTB43 (zinc finger and BTB domain containing 43)
- ZNF724 (zinc finger protein 724)
- ZWINT (ZW10 interacting kinetochore protein)

Weak evidence from PAR-CLIP, PMID 21572407 (51):
- SLC35D4 (solute carrier family 35 member D4)
- ABHD5 (abhydrolase domain containing 5, lysophosphatidic acid acyltransferase)
- KLHL28 (kelch like family member 28)
- METTL8 (methyltransferase 8, tRNA N3-cytidine)
- SIK1 (salt inducible kinase 1)
- SH3BGRL (SH3 domain binding glutamate rich protein like)
- ENPP5 (ectonucleotide pyrophosphatase/phosphodiesterase family member 5)
- XIAP (X-linked inhibitor of apoptosis)
- CHEK2 (checkpoint kinase 2)
- HPRT1 (hypoxanthine phosphoribosyltransferase 1)
- PTBP1 (polypyrimidine tract binding protein 1)
- SPCS3 (signal peptidase complex subunit 3)
- H2BC5 (H2B clustered histone 5)
- KLRC3 (killer cell lectin like receptor C3)
- HMGN2 (high mobility group nucleosomal binding domain 2)
- GIMAP4 (GTPase, IMAP family member 4)
- SYNCRIP (synaptotagmin binding cytoplasmic RNA interacting protein)
- PRELID1 (PRELI domain containing 1)
- UBE2H (ubiquitin conjugating enzyme E2 H)
- ANGPTL3 (angiopoietin like 3)
- CRNKL1 (crooked neck pre-mRNA splicing factor 1)
- LIPA (lipase A, lysosomal acid type)
- GPC4 (glypican 4)
- HOXA13 (homeobox A13)
- FAM53C (family with sequence similarity 53 member C)
- DR1 (down-regulator of transcription 1)
- ESYT1 (extended synaptotagmin 1)
- FAM135A (family with sequence similarity 135 member A)
- PCMTD1 (protein-L-isoaspartate (D-aspartate) O-methyltransferase domain containing 1)
- RPL7L1 (ribosomal protein L7 like 1)
- PTP4A1 (protein tyrosine phosphatase 4A1)
- GPR27 (G protein-coupled receptor 27)
- MAP2K4 (mitogen-activated protein kinase kinase 4)
- FOXN2 (forkhead box N2)
- KLF7 (KLF transcription factor 7)
- SPC25 (SPC25 component of NDC80 kinetochore complex)
- G3BP1 (G3BP stress granule assembly factor 1)
- ACSM2B (acyl-CoA synthetase medium chain family member 2B)
- RGPD4 (RANBP2 like and GRIP domain containing 4)
- XKR9 (XK related 9)
- KPNA1 (karyopherin subunit alpha 1)
- KATNAL1 (katanin catalytic subunit A1 like 1)
- ATP5MC3 (ATP synthase membrane subunit c locus 3)
- UBE2D2 (ubiquitin conjugating enzyme E2 D2)
- PEX7 (peroxisomal biogenesis factor 7)
- WBP4 (WW domain binding protein 4)
- SLC5A3 (solute carrier family 5 member 3)
- PARP15 (poly(ADP-ribose) polymerase family member 15)
- SIX4 (SIX homeobox 4)
- PDE12 (phosphodiesterase 12)
- MKLN1 (muskelin 1)

Weak evidence from PAR-CLIP, PMID 22012620 (16):
ARL13B CCNB1 CSE1L EFNA5 ETNK1 FRY GDE1 HMBOX1 IKZF5 PAFAH1B2 PANX1 RAB32 RBM4B SHISA9 SLC9A4 TMEM41B

Weak evidence from PAR-CLIP, PMID 22100165 (17):
FEM1C GTF2H5 MCC MRPS5 NECTIN3 NEK7 PLET1 PRPS1L1 PTCHD1 SAMD8 SEM1 TM6SF1 VLDLR ZDHHC21 ZNF207 ZNF562 ZNRF2

Weak evidence from PAR-CLIP, PMID 22291592 (1):
- ZBTB20 (zinc finger and BTB domain containing 20)

Weak evidence from PAR-CLIP, PMID 23446348 (16):
ACTN4, ANP32B, BRIX1, CYP20A1, DDIT4, GRM5, LRRC55, MTHFD2, NPM3, POLR1B, RSBN1, TM9SF3, TRA2B, YOD1, ZNF154, ZNF711

Weak evidence from PAR-CLIP, PMID 23592263 (20):
- MTMR6 (myotubularin related protein 6)
- MDFIC (MyoD family inhibitor domain containing)
- KLHL11 (kelch like family member 11)
- FAM3C (FAM3 metabolism regulating signaling molecule C)
- ANKEF1 (ankyrin repeat and EF-hand domain containing 1)
- ERH (ERH mRNA splicing and mitosis factor)
- PHB2 (prohibitin 2)
- YWHAE (tyrosine 3-monooxygenase/tryptophan 5-monooxygenase activation protein epsilon)
- PEG10 (paternally expressed 10)
- SMAD5 (SMAD family member 5)
- KIF2C (kinesin family member 2C)
- XRCC6 (X-ray repair cross complementing 6)
- GTPBP2 (GTP binding protein 2)
- IL6ST (interleukin 6 cytokine family signal transducer)
- ZBTB38 (zinc finger and BTB domain containing 38)
- IPMK (inositol polyphosphate multikinase)
- CEP120 (centrosomal protein 120)
- AGO2 (argonaute RISC catalytic component 2)
- DDB1 (damage specific DNA binding protein 1)
- ALG9 (ALG9 alpha-1,2-mannosyltransferase)

Weak evidence from PAR-CLIP, PMID 24398324 (14):
- SPPL2A (signal peptide peptidase like 2A)
- PTBP2 (polypyrimidine tract binding protein 2)
- SMG1 (SMG1 nonsense mediated mRNA decay associated PI3K related kinase)
- CAPZA1 (capping actin protein of muscle Z-line subunit alpha 1)
- CLIP1 (CAP-Gly domain containing linker protein 1)
- SVOP (SV2 related protein)
- UBE2D1 (ubiquitin conjugating enzyme E2 D1)
- CDK4 (cyclin dependent kinase 4)
- CDC50B (cell division cycle 50 P4-ATPase accessory subunit B)
- USP53 (ubiquitin specific peptidase 53)
- INHBA (inhibin subunit beta A)
- TRIM37 (tripartite motif containing 37)
- CELSR3 (cadherin EGF LAG seven-pass G-type receptor 3)
- SPRYD4 (SPRY domain containing 4)

Weak evidence from PAR-CLIP, PMID 26701625 (6):
NACC2, PKD1, PPP1R18, PTPN1, SDE2, UHMK1

Weak evidence from PAR-CLIP, PMID 27292025 (6):
- CD47 (CD47 molecule)
- CDKL2 (cyclin dependent kinase like 2)
- RBMS2 (RNA binding motif single stranded interacting protein 2)
- RDH11 (retinol dehydrogenase 11)
- TPRA1 (transmembrane protein adipocyte associated 1)
- ZMPSTE24 (zinc metallopeptidase STE24)

microRNA: hsa-miR-548o-5p
